MNXR157686: Galactolipid galactosyltransferase(18:1(9Z)/16:2(9Z,12Z))

Reaction: 1,2-Diacyl-sn-glycerol(18:1(9Z)/16:3(6Z,9Z,12Z)) (MNXM1091543) + Digalactosyl-diacylglycerol(18:1(9Z)/16:2(9Z,12Z)) (MNXM1092841) = 1,2-Diacyl-3-O-galactosyl-sn-glycerol(18:1(9Z)/16:2(9Z,12Z)) (MNXM1093374) + 1,2-Diacyl-3-O-galactosyl-sn-glycerol(18:1(9Z)/16:3(6Z,9Z,12Z)) (MNXM1093375)
Not balanced or not checked.
Compounds:
- 1,2-Diacyl-sn-glycerol(18:1(9Z)/16:3(6Z,9Z,12Z)) (MNXM1091543; biggM:12dgr1819Z163n4)
- Digalactosyl-diacylglycerol(18:1(9Z)/16:2(9Z,12Z)) (MNXM1092841; biggM:dgdg1819Z162n4)
- 1,2-Diacyl-3-O-galactosyl-sn-glycerol(18:1(9Z)/16:2(9Z,12Z)) (MNXM1093374; biggM:mgdg1819Z162n4)
- 1,2-Diacyl-3-O-galactosyl-sn-glycerol(18:1(9Z)/16:3(6Z,9Z,12Z)) (MNXM1093375; biggM:mgdg1819Z163n4)

The same reaction in each source database:
- BiGG GGGT_OLE_HDDE_15_h (Galactolipid galactosyltransferase(18:1(9Z)/16:2(9Z,12Z))): Digalactosyl-diacylglycerol(18:1(9Z)/16:2(9Z,12Z)) + 1,2-Diacyl-sn-glycerol(18:1(9Z)/16:3(6Z,9Z,12Z)) = 1,2-Diacyl-3-O-galactosyl-sn-glycerol(18:1(9Z)/16:2(9Z,12Z)) + 1,2-Diacyl-3-O-galactosyl-sn-glycerol(18:1(9Z)/16:3(6Z,9Z,12Z))
